L-arginine biosynthesis in Dictyoglomus thermophilum (strain ATCC 35947 / DSM 3960 / H-6-12)

Class: Amino-acid biosynthesis

Sub-pathway: L-arginine from L-ornithine and carbamoyl phosphate
Step 2 of 3: Argininosuccinate synthase, gene argG (DICTH_1677), UniProt B5YAL9, EC 6.3.4.5
  L-citrulline + L-aspartate + ATP = 2-(N(omega)-L-arginino)succinate + AMP + diphosphate + H(+) [RHEA:10932]
  Location: Cytoplasm
  Evidence for the pathway: by sequence model

Sub-pathway: N(2)-acetyl-L-ornithine from L-glutamate
Step 3 of 4: N-acetyl-gamma-glutamyl-phosphate reductase, gene argC (DICTH_1676), UniProt B5YAL8, EC 1.2.1.38
  N-acetyl-L-glutamate 5-semialdehyde + phosphate + NADP(+) = N-acetyl-L-glutamyl 5-phosphate + NADPH + H(+) [RHEA:21588]
  Location: Cytoplasm
  Function: Catalyzes the NADPH-dependent reduction of N-acetyl-5-glutamyl phosphate to yield N-acetyl-L-glutamate 5-semialdehyde.
  Evidence for the pathway: by sequence model
